Type: synthetic organic, approved drug

Targets:
5-HT1A receptor [HTR1A] (antagonist; pKi 6.5; human; PMID 8935801)
5-HT1B receptor [HTR1B] (antagonist; pKi 7.2; human; PMID 8935801)
5-HT1D receptor [HTR1D] (antagonist; pKi 9.3; human; PMID 8935801)
5-ht1e receptor [HTR1E] (antagonist; pKi 6.5; human; PMID 8935801)
5-HT2A receptor [HTR2A] (antagonist; pKi 8.6; human; PMID 8935801)
5-HT2C receptor [HTR2C] (antagonist, inverse agonist; pKi 8.6; human; PMID 10991983)
5-HT6 receptor [HTR6] (antagonist, inverse agonist; pKi 8.3; human; PMID 15821958)
5-HT6 receptor [Htr6] (antagonist, inverse agonist; pKi 8.9; rat; PMID 7908055)
5-HT7 receptor [Htr7] (antagonist, inverse agonist; pKi 8.8; rat; PMID 7908055)
5-HT7 receptor [HTR7] (antagonist, inverse agonist; pKi 8.4; human; PMID 15821958)
α2B-adrenoceptor [ADRA2B] (antagonist; pKi 8.2; human; PMID 8935801)
D2 receptor [DRD2] (antagonist; pKi 8.0; human; PMID 8935801)
D3 receptor [DRD3] (antagonist; pKi 8.2; human; PMID 8935801)
D4 receptor [DRD4] (antagonist; pKi 7.4; human; PMID 8935801)
H1 receptor [HRH1] (antagonist; pKi 9.2; human; PMID 8935801)
NET [SLC6A2] (inhibitor, inhibition; pIC50 7.2; human; PMID 20223878)
SERT [SLC6A4] (inhibitor, inhibition; pIC50 5.1; human; PMID 20223878)

Ligand: zotepine